CDON
Type: protein
Organism: Homo sapiens
Identifier: Q4KMG0
Protein name: Cell adhesion molecule-related/down-regulated by oncogenes

Curated causal relations that act on it:
- CDH15 (Cadherin-15) up-regulates the activity of CDON by binding.
  Evidence (PMID 12634428; Homo sapiens): Cdo binds promyogenic cadherins form complexes with n- and m-cadherin.
- CDH2 (Cadherin-2) up-regulates CDON by binding; target in CDON/SPAG9.
  Evidence (PMID 20160094; Homo sapiens): We report here that n-cadherin ligation activates p38alpha/beta in myoblasts in a cdo-, bnip-2-, and jlp-dependent manner